A drug

Properties
  Formula: C15H13FO2
  Exact mass: 244.0900
  Mol weight: 244.26

Efficacy
  Analgesic, Anti-inflammatory, COX inhibitor

Diseases
  Rheumatoid arthritis

Targets
  PTGS1 (COX1)
  PTGS2 (COX2)

Pathways of the targets
  Arachidonic acid metabolism (hsa00590)

Metabolism
  Enzyme: CYP2C9

Class
  Anti-inflammatory
  DG01504  Nonsteroidal anti-inflammatory drug (NSAID)
  DG01908  Anti-inflammatory drug, propionic acid derivative
  Metabolizing enzyme substrate
  DG01642  CYP2C9 substrate

This drug is Flurbiprofen (JP18/USP/INN).
KEGG drug D00330
Also called: Ansaid (TN)

Classification
  Anatomical Therapeutic Chemical (ATC) classification > M MUSCULO-SKELETAL SYSTEM > M01 ANTIINFLAMMATORY AND ANTIRHEUMATIC PRODUCTS > M01A ANTIINFLAMMATORY AND ANTIRHEUMATIC PRODUCTS, NON-STEROIDS > M01AE Propionic acid derivatives > M01AE09 Flurbiprofen
  Anatomical Therapeutic Chemical (ATC) classification > M MUSCULO-SKELETAL SYSTEM > M02 TOPICAL PRODUCTS FOR JOINT AND MUSCULAR PAIN > M02A TOPICAL PRODUCTS FOR JOINT AND MUSCULAR PAIN > M02AA Antiinflammatory preparations, non-steroids for topical use > M02AA19 Flurbiprofen
  Anatomical Therapeutic Chemical (ATC) classification > R RESPIRATORY SYSTEM > R02 THROAT PREPARATIONS > R02A THROAT PREPARATIONS > R02AX Other throat preparations > R02AX01 Flurbiprofen
  Anatomical Therapeutic Chemical (ATC) classification > S SENSORY ORGANS > S01 OPHTHALMOLOGICALS > S01B ANTIINFLAMMATORY AGENTS > S01BC Antiinflammatory agents, non-steroids > S01BC04 Flurbiprofen
  USP drug classification > Analgesics > Nonsteroidal Anti-inflammatory Drugs > Flurbiprofen
  USP drug classification > Ophthalmic Agents > Ophthalmic Anti-inflammatories > Nonsteroidal Anti-Inflammatory Drugs, Ophthalmic > Flurbiprofen
  Therapeutic category of drugs in Japan > 1  Agents affecting nervous system and sensory organs > 11  Agents affecting central nervous system > 114  Antipyretics and analgesics, anti-inflammatory agents > 1149  Others
  Therapeutic category of drugs in Japan > 2  Agents affecting individual organs > 26  Epidermides > 264  Analgesics, anti-itchings, astringents, anti-inflammatory agents > 2649  Others
  Risk category of Japanese OTC drugs > Drugs requiring guidance > New approved switch OTC drugs > Flurbiprofen
  Drug groups > Anti-inflammatory > DG01504  Nonsteroidal anti-inflammatory drug (NSAID) > DG01908  Anti-inflammatory drug, propionic acid derivative > DG00755  Flurbiprofen
  Drug groups > Metabolizing enzyme substrate > DG01642  CYP2C9 substrate > DG00755  Flurbiprofen
  Drug classes > Anti-inflammatory > DG01504  Nonsteroidal anti-inflammatory drug (NSAID)
  Target-based classification of drugs > Enzymes > Oxidoreductases (EC1) > Prostaglandin synthase > PTGS1 (COX1)
  Target-based classification of drugs > Enzymes > Oxidoreductases (EC1) > Prostaglandin synthase > PTGS2 (COX2)
  Drugs listed in the Japanese Pharmacopoeia > Chemicals
  Drug metabolizing enzymes and transporters [br08309.html] > Drug metabolizing enzymes
  Pharmacogenomic biomarkers [br08341.html] > Polymorphisms and mutations affecting drug response
  Prodrugs [br08324.html]
  Rx-to-OTC switch list in Japan [br08314.html]

Comment
  Propionic acid derivative
  Same as: C07013
  Therapeutic category: 1149 2649
  ATC code: M01AE09 M02AA19 R02AX01 S01BC04
  Chemical structure group: DG00755
  Product (DG00755): D00330<JP/US> D01475<JP> D02290<US>

Cross-references
  CAS: 5104-49-4
  PubChem: 7847396
  ChEBI: 5130
  LigandBox: D00330
  NIKKAJI: J73.105F
